phosphatidylethanolamine (18:0/18:3(5Z,9Z,12Z)) (cpd30461) in ModelSEED biochemistry

Formed in:
- H2O [inside] + ATP [inside] + phosphatidylethanolamine (18:0/18:3(5Z,9Z,12Z)) [inside] => ADP [inside] + Phosphate [inside] + H+ [inside] + phosphatidylethanolamine (18:0/18:3(5Z,9Z,12Z)) [outside] (rxn34431)
- 2 NADH + O2 + 2 H+ + phosphatidylethanolamine (18:0/18:2(9Z,12Z)) <=> 2 H2O + 2 NAD + phosphatidylethanolamine (18:0/18:3(5Z,9Z,12Z)) (rxn35011)
- L-2-Lysophosphatidylethanolamine + pinolenyl-coa <=> CoA + phosphatidylethanolamine (18:0/18:3(5Z,9Z,12Z)) (rxn35144)
Consumed in:
- 2 NADH + O2 + 2 H+ + phosphatidylethanolamine (18:0/18:3(5Z,9Z,12Z)) <=> 2 H2O + 2 NAD + phosphatidylethanolamine (18:0/18:4(5Z,9Z,12Z,15Z)) (rxn35015)
- H2O + phosphatidylethanolamine (18:0/18:3(5Z,9Z,12Z)) <=> H+ + L-2-Lysophosphatidylethanolamine + pinolenic acid (18:3(5Z,9Z,12Z)) (rxn35185)
- H2O + phosphatidylethanolamine (18:0/18:3(5Z,9Z,12Z)) <=> H+ + Aminoethanol + 1-octadecanoyl,2-(5Z,9Z,12Z)-octadecatrienoyl-sn-glycerol 3-phosphate (rxn35198)